Pathway figure: Working model of the cellular pathways contributing to long-lasting phrenic motor facilitation triggered by intermittent hypoxia
Paper: Intermittent hypoxia and neurorehabilitation. Elisa J. Gonzalez-Rothi, et al. J Appl Physiol (1985). 2015 Dec 15;119(12):1455-1465. PMC4683349, F2
Automatic matches of the figure's words to Homo sapiens gene names (unchecked): PRKD3, PRKCZ, GNAL, PRKCQ, PRKCA, PRKCH, GNAS, GNA11, GNA15, NTRK2, GNA14, PRKCI, EIF2AK3, PRKCB, PRKCD, PRKCG, BDNF, GNAQ, PRKCE

Caption: Working model of the cellular pathways contributing to long-lasting phrenic motor facilitation triggered by intermittent hypoxia. The highly simplified drawing depicts “respiratory drive” as a single axon terminal originating from the brainstem. Membrane proteins and intracellular pathways are depicted on a phrenic motoneuron. The Q pathway (left) is elicited by intermittent activation of Gq-coupled metabotropic receptors (e.g., 5-HT2 or α1), followed by activation of PKC, new synthesis of BDNF, activation of mature tropomyosin-related kinase B (TrkB), and activation of ERK MAP kinases (pERK). The S pathway (right) is elicited by Gs-coupled metabotropic receptors (e.g., 5-HT7 and A2A), followed by activation of cAMP, new synthesis of an immature TrkB isoform, and downstream signaling via Akt phosphorylation/activation (pAkt). The specific mechanisms by which pERK (Q pathway) and pAkt (S pathway) elicit persistent increases in phrenic motor output are not known but are likely to involve changes in motoneuron excitability and/or synaptic strength. pLTF, phrenic long-term facilitation.
